Category: Ion channel
Organism: Homo sapiens
Source: UniProt keyword, keyword

Members (337):
1. ANO1, ANO2, ANO6, ASIC1, ASIC2, ASIC3, ASIC4, ASIC5, BEST1, BEST2, BEST3, BEST4, CACNA1A, CACNA1B, CACNA1C, CACNA1D, CACNA1E, CACNA1F, CACNA1G, CACNA1H, CACNA1I, CACNA1S, CACNA2D1, CACNA2D2, CACNA2D3, CACNA2D4, CACNB1, CACNB2, CACNB3, CACNB4, CACNG1, CACNG2, CACNG3, CACNG4, CACNG6, CACNG7, CACNG8, CALHM1, CALHM2, CALHM3, CALHM4, CALHM5, CALHM6, CATSPER1, CATSPER2, CATSPER3, CATSPER4, CCDC51, CFTR, CHRNA1
2. CHRNA10, CHRNA2, CHRNA3, CHRNA4, CHRNA5, CHRNA6, CHRNA7, CHRNA9, CHRNB1, CHRNB2, CHRNB3, CHRNB4, CHRND, CHRNE, CHRNG, CLCC1, CLCN1, CLCN2, CLCNKA, CLCNKB, CLDN17, CLDN4, CLIC1, CLIC2, CLIC3, CLIC4, CLIC5, CLIC6, CNGA1, CNGA2, CNGA3, CNGA4, CNGB1, CNGB3, CYBB, FXYD6P3, GABRA1, GABRA2, GABRA3, GABRA4, GABRA5, GABRA6, GABRB1, GABRB2, GABRB3, GABRD, GABRE, GABRG1, GABRG2, GABRG3
3. GABRP, GABRQ, GABRR1, GABRR2, GABRR3, GLRA1, GLRA2, GLRA3, GLRB, GPR89A, GPR89B, GRIA1, GRIA2, GRIA3, GRIA4, GRID1, GRID2, GRIK1, GRIK2, GRIK3, GRIK4, GRIK5, GRIN1, GRIN2A, GRIN2B, GRIN2C, GRIN2D, GRIN3A, GRIN3B, HCN1, HCN2, HCN3, HCN4, HTR3A, HTR3B, HTR3C, HTR3D, HTR3E, HVCN1, ITPR1, ITPR2, ITPR3, KCNA1, KCNA10, KCNA2, KCNA3, KCNA4, KCNA5, KCNA6, KCNA7
4. KCNAB3, KCNB1, KCNB2, KCNC1, KCNC2, KCNC3, KCNC4, KCND1, KCND2, KCND3, KCNE1, KCNE2, KCNE4, KCNF1, KCNG1, KCNG2, KCNG3, KCNG4, KCNH1, KCNH2, KCNH3, KCNH4, KCNH5, KCNH6, KCNH7, KCNH8, KCNIP1, KCNIP2, KCNIP3, KCNIP4, KCNJ1, KCNJ10, KCNJ11, KCNJ12, KCNJ13, KCNJ14, KCNJ15, KCNJ16, KCNJ18, KCNJ2, KCNJ3, KCNJ4, KCNJ5, KCNJ6, KCNJ8, KCNJ9, KCNK1, KCNK10, KCNK12, KCNK13
5. KCNK15, KCNK16, KCNK17, KCNK18, KCNK2, KCNK3, KCNK4, KCNK5, KCNK6, KCNK7, KCNK9, KCNMA1, KCNMB1, KCNMB2, KCNMB3, KCNMB4, KCNN1, KCNN2, KCNN3, KCNN4, KCNQ1, KCNQ2, KCNQ3, KCNQ4, KCNQ5, KCNS1, KCNS2, KCNS3, KCNT1, KCNT2, KCNU1, KCNV1, KCNV2, LRRC26, LRRC38, LRRC52, LRRC55, LRRC8A, LRRC8B, LRRC8C, LRRC8D, LRRC8E, MCOLN1, MCOLN2, MCOLN3, MCU, MFSD8, NALCN, NOX5, ORAI1
6. ORAI2, ORAI3, OTOP1, OTOP2, OTOP3, P2RX1, P2RX2, P2RX3, P2RX4, P2RX5, P2RX6, P2RX7, PACC1, PANX1, PANX2, PANX3, PIEZO1, PIEZO2, PKD1L1, PKD1L2, PKD1L3, PKD2, PKD2L1, PKD2L2, RYR1, RYR2, RYR3, SCN10A, SCN11A, SCN1A, SCN2A, SCN3A, SCN3B, SCN4A, SCN5A, SCN8A, SCN9A, SCNN1A, SCNN1B, SCNN1D, SCNN1G, SLC17A6, SLC17A7, SLC17A8, SLC26A1, SLC26A6, STING1, TMC1, TMC2, TMC4
7. TMCO1, TMEM109, TMEM175, TMEM37, TMEM38A, TMEM38B, TMEM63A, TMEM63B, TMEM63C, TPCN1, TPCN2, TRPA1, TRPC1, TRPC3, TRPC4, TRPC5, TRPC6, TRPC7, TRPM1, TRPM2, TRPM3, TRPM4, TRPM5, TRPM6, TRPM7, TRPM8, TRPV1, TRPV2, TRPV3, TRPV4, TRPV5, TRPV6, TTYH1, TTYH2, TTYH3, UCP1, ZACN